Relations of Homo sapiens beta-D-Gal-(1->4)-beta-D-GlcNAc-(1->3)-beta-D-Gal-(1->4)-[alpha-L-Fuc-(1->3)]-beta-D-GlcNAc-(1->3)-beta-D-Gal-(1->4)-beta-D-Glc-(1<->1')-Cer in Recon X, through Pathway Commons
These relations were computed from reaction records, so a cited paper may support only one of the underlying steps.

beta-D-Gal-(1->4)-beta-D-GlcNAc-(1->3)-beta-D-Gal-(1->4)-[alpha-L-Fuc-(1->3)]-beta-D-GlcNAc-(1->3)-beta-D-Gal-(1->4)-beta-D-Glc-(1<->1')-Cer is produced from GDP-L-fucose(2-) [PMID 10386598]; poly(N-acetyllactosamine) [PMID 10386598].